alpha-(Methylenecyclopropyl)glycine (cpd05207) in ModelSEED biochemistry

formula C6H9NO2, charge 0, mass 127.0; SMILES C=C1CC1[C@H]([NH3+])C(=O)[O-]; InChIKey MPIZVHPMGFWKMJ-AKGZTFGVSA-N

Synonyms: L-alpha-(methylenecyclopropyl)-glycine; MCPG

KEGG C08292; MetaCyc CPD-9757

Formed in:
- H+ + Aminated-Amine-Donors + 2-(2-methylidenecyclopropyl)-2-oxoacetate <=> alpha-(Methylenecyclopropyl)glycine + Deaminated-Amine-Donors (rxn44271)
Consumed in:
- alpha-(Methylenecyclopropyl)glycine => 2-(2-methylidenecyclopropyl)-2-oxoacetate (rxn25432, EC 2.6.1.-)